iSynCJ816: Biomass and maintenance functions
Organism: Synechocystis sp. PCC 6803
4 reactions.
The model file names no subsystems; reactions are grouped by the subsystem or pathway that their identifiers have in BiGG, VMH, KEGG or MetaCyc, so a group may be only a fragment of its pathway.

reaction | equation | compartment | EC | gene rule | PMID
ATP maintenance requirement | ATP C10H12N5O13P3 + H2O -> ADP C10H12N5O10P2 + H+ + Phosphate | cytosol | 3.6.1.5, 3.6.3.34, 3.6.3.20, 3.6.3.53, 3.6.3.8, 3.6.3.32, 3.6.4.12, 3.6.3.48, 3.6.3.40, 3.6.3.9, 3.6.3.23, 3.6.3.22, 3.6.3.54, 3.6.3.1, 3.6.1.8, 3.6.3.29, 3.6.3.17, 3.6.3.50, 3.6.3.39, 3.6.3.19, 3.6.3.4, 3.6.3.35, 3.6.3.16, 3.6.4.4, 3.6.3.37, 3.6.4.8, 3.6.3.31, 3.6.3.6, 3.6.4.5, 3.6.3.52, 3.6.3.2, 3.6.3.14, 3.6.3.51, 3.6.3.25, 3.6.3.38, 3.6.3.33, 3.6.3.43, 3.6.4.10, 3.6.4.13, 3.6.3.3, 3.6.3.10, 3.6.3.24, 3.6.3.44, 3.6.3.15, 3.6.3.5, 3.6.1.3, 3.6.1.15, 3.6.4.2, 3.6.4.3, 3.6.3.42, 3.6.3.11, 3.6.3.28, 3.6.3.30, 3.6.4.1, 3.6.4.11, 3.6.3.47, 3.6.4.6, 3.6.3.36, 3.6.3.21, 3.6.3.12, 3.6.3.18, 3.6.3.26, 3.6.3.27, 3.6.3.7, 3.6.4.9, 3.6.4.7, 3.6.3.46, 3.6.3.41, 3.6.3.49 | - | -
Autotrophic Biomass Growth | 0.000223 10-Formyltetrahydrofolate [cytosol] + 0.000223 5-Methyltetrahydrofolate [cytosol] + 0.000279 Acetyl-CoA [cytosol] + 0.000223 Adenosylcobalamin [cytosol] + 0.39075 L-Alanine [cytosol] + 0.000223 S-Adenosyl-L-methionine [cytosol] + 0.23195 L-Arginine [cytosol] + 0.18658 L-Asparagine [cytosol] + 0.23149 L-Aspartate [cytosol] + 53.4862 ATP C10H12N5O13P3 [cytosol] + 0.00026324 Alpha-Tocopherol [cytosol] + 1.4478e-05 Beta-Tocopherol [cytosol] + 0.004512 Calcium [cytosol] + 0.0034222 Beta-Carotene [cytosol] + 0.021191 Chlorophyll a [cytosol] + 0.000223 Chorismate [cytosol] + 0.0001675 CoA [cytosol] + 0.0030293 Co2+ [cytosol] + 0.1241 CTP C9H12N3O14P3 [cytosol] + 0.003008 Copper [cytosol] + 0.045834 L-Cysteine [cytosol] + 0.026311 DATP C10H12N5O12P3 [cytosol] + 0.024022 DCTP C9H12N3O13P3 [cytosol] + 0.020767 Digalactosyl-diacylglycerol(n-C16) [cytosol] + 0.0015338 Digalactosyl-diacylglycerol(n-C16 1) [cytosol] + 0.0003552 Digalactosyl-diacylglycerol(n-C18 0) [cytosol] + 0.00046418 Digalactosyl-diacylglycerol(n-C18 1) [cytosol] + 0.00046418 Digalactosyl-diacylglycerol(n-C18 1) [cytosol] + 0.0053017 Digalactosyl-diacylglycerol(n-C18 2) [cytosol] + 0.011532 Digalactosyl-diacylglycerol(n-C18 3) [cytosol] + 0.00015136 Digalactosyl-diacylglycerol(n-C18 3) [cytosol] + 0.00062563 Digalactosyl-diacylglycerol(n-C18 4) [cytosol] + 0.024092 DGTP C10H12N5O13P3 [cytosol] + 0.00022376 Delta-Tocopherol [cytosol] + 0.026402 DTTP C10H13N2O14P3 [cytosol] + 0.025228 Peptidoglycan [periplasm] + 0.0025182 Echinenone [cytosol] + 0.0002233 FAD [cytosol] + 0.006816 Fe2+ [cytosol] + 0.006816 Iron (Fe3+) [cytosol] + 0.0016142 Gamma-Carotene [cytosol] + 0.25602 L-Glutamine [cytosol] + 0.27871 L-Glutamate [cytosol] + 0.33982 Glycine [cytosol] + 0.21031 Glycogen C6H10O5 [cytosol] + 0.000223 Reduced glutathione [cytosol] + 1.4478e-05 Gamma-Tocopherol [cytosol] + 0.13259 GTP C10H12N5O14P3 [cytosol] + 48.7499 H2O [cytosol] + 0.000223 Heme A C49H55FeN4O6 [cytosol] + 0.000223 Heme O C49H56FeN4O5 [cytosol] + 0.085649 L-Histidine [cytosol] + 0.28889 L-Isoleucine [cytosol] + 0.1692 Potassium [cytosol] + 0.52501 L-Leucine [cytosol] + 0.025228 Lipid A Disaccharide [cytosol] + 0.1926 L-Lysine [cytosol] + 3.1267e-05 Malonyl CoA C24H33N7O19P3S [cytosol] + 0.090279 L-Methionine [cytosol] + 0.0075733 Magnesium [cytosol] + 0.030329 1,2-Diacyl-3-beta-D-galactosyl-sn-glycerol (n-C16) [cytosol] + 0.0017653 1,2-Diacyl-3-beta-D-galactosyl-sn-glycerol (n-C16 1) [cytosol] + 7.8137e-05 1,2-Diacyl-3-beta-D-galactosyl-sn-glycerol (n-C18 0) [cytosol] + 0.00072349 1,2-Diacyl-3-beta-D-galactosyl-sn-glycerol (n-C18 1) [cytosol] + 0.00072349 1,2-Diacyl-3-beta-D-galactosyl-sn-glycerol (n-C18 1) [cytosol] + 0.0096572 1,2-Diacyl-3-beta-D-galactosyl-sn-glycerol (n-C18 2) [cytosol] + 0.014397 1,2-Diacyl-3-beta-D-galactosyl-sn-glycerol (n-C18 3) [cytosol] + 7.2349e-05 1,2-Diacyl-3-beta-D-galactosyl-sn-glycerol (n-C18 3) [cytosol] + 0.00043409 1,2-Diacyl-3-beta-D-galactosyl-sn-glycerol (n-C18 4) [cytosol] + 0.0002233 5,10-Methylenetetrahydrofolate [cytosol] + 0.003029 Manganese [cytosol] + 0.0030293 Molybdate [cytosol] + 0.003787 Sodium [cytosol] + 0.0017867 NAD+ [cytosol] + 4.4667e-05 NADH [cytosol] + 0.00011167 NADP+ [cytosol] + 0.000335 NADPH [cytosol] + 0.01136 Ammonium [cytosol] + 0.0079965 Phosphatidylglycerol (dihexadecanoyl, n-C16:0) [cytosol] + 0.00013632 Phosphatidylglycerol (dihexadec-9-enoyl, n-C16:1) [cytosol] + 0.00027416 Phosphatidylglycerol (dioctadecanoyl, n-C18:0) [cytosol] + 0.00051025 Phosphatidylglycerol (dioctadec-9-enoyl, n-C18 1) [cytosol] + 0.00051025 Phosphatidylglycerol (dioctadec-11-enoyl, n-C18:1) [cytosol] + 0.0051823 Phosphatidylglycerol (dioctadec-9-12-dienoyl, n-C18 2) [cytosol] + 1e-06 Phosphatidylglycerol (dioctadec-6-9-12-trienoyl, n-C18 3) [cytosol] + 0.0012947 Phosphatidylglycerol (dioctadec-9-12-15-trienoyl, n-C18 3) [cytosol] + 1e-06 Phosphatidylglycerol (dioctadec-6-9-12-15-tetraenoyl, n-C18 4) [cytosol] + 0.18473 L-Phenylalanine [cytosol] + 0.00022333 Protoheme C34H30FeN4O4 [cytosol] + 0.0016444 Phylloquinone [cytosol] + 0.23611 L-Proline [cytosol] + 0.03327 Putrescine [cytosol] + 0.00022333 Riboflavin C17H20N4O6 [cytosol] + 0.26713 L-Serine [cytosol] + 0.003787 Sulfate [cytosol] + 0.0067443 Spermidine [cytosol] + 0.023887 Sulfoquinovosyldiacylglycerol (n-C16 0) [cytosol] + 0.0027596 Sulfoquinovosyldiacylglycerol (n-C16 1) [cytosol] + 0.00052434 Sulfoquinovosyldiacylglycerol (n-C18 0) [cytosol] + 0.0030684 Sulfoquinovosyldiacylglycerol (n-C18 1) [cytosol] + 0.0030684 Sulfoquinovosyldiacylglycerol (n-C18 1) [cytosol] + 0.0081564 Sulfoquinovosyldiacylglycerol (n-C18 2) [cytosol] + 0.00025246 Sulfoquinovosyldiacylglycerol (n-C18 3) [cytosol] + 0.00034956 Sulfoquinovosyldiacylglycerol (n-C18 3) [cytosol] + 1e-06 Sulfoquinovosyldiacylglycerol (n-C18 4) [cytosol] + 9.8267e-05 Succinyl-CoA [cytosol] + 0.00022333 5,6,7,8-Tetrahydrofolate [cytosol] + 0.25278 L-Threonine [cytosol] + 0.071297 L-Tryptophan [cytosol] + 0.13426 L-Tyrosine [cytosol] + 5.353e-05 Undecaprenyl diphosphate [cytosol] + 0.13735 UTP C9H11N2O15P3 [cytosol] + 0.31019 L-Valine [cytosol] + 0.0029056 Zeaxanthin [cytosol] + 0.003008 Zinc [cytosol] -> 53.35 ADP C10H12N5O10P2 [cytosol] + 53.35 H+ [cytosol] + 53.3462 Phosphate [cytosol] + 0.63107 Diphosphate [cytosol] | several | - | - | -
Mixotrophic Biomass Growth | 0.000223 10-Formyltetrahydrofolate [cytosol] + 0.000223 5-Methyltetrahydrofolate [cytosol] + 0.000279 Acetyl-CoA [cytosol] + 0.000223 Adenosylcobalamin [cytosol] + 0.39075 L-Alanine [cytosol] + 0.000223 S-Adenosyl-L-methionine [cytosol] + 0.23195 L-Arginine [cytosol] + 0.18658 L-Asparagine [cytosol] + 0.23149 L-Aspartate [cytosol] + 38.5262 ATP C10H12N5O13P3 [cytosol] + 0.00026324 Alpha-Tocopherol [cytosol] + 1.4478e-05 Beta-Tocopherol [cytosol] + 0.004512 Calcium [cytosol] + 0.0034222 Beta-Carotene [cytosol] + 0.021191 Chlorophyll a [cytosol] + 0.000223 Chorismate [cytosol] + 0.0001675 CoA [cytosol] + 0.0030293 Co2+ [cytosol] + 0.1241 CTP C9H12N3O14P3 [cytosol] + 0.003008 Copper [cytosol] + 0.045834 L-Cysteine [cytosol] + 0.026311 DATP C10H12N5O12P3 [cytosol] + 0.024022 DCTP C9H12N3O13P3 [cytosol] + 0.020767 Digalactosyl-diacylglycerol(n-C16) [cytosol] + 0.0015338 Digalactosyl-diacylglycerol(n-C16 1) [cytosol] + 0.0003552 Digalactosyl-diacylglycerol(n-C18 0) [cytosol] + 0.00046418 Digalactosyl-diacylglycerol(n-C18 1) [cytosol] + 0.00046418 Digalactosyl-diacylglycerol(n-C18 1) [cytosol] + 0.0053017 Digalactosyl-diacylglycerol(n-C18 2) [cytosol] + 0.011532 Digalactosyl-diacylglycerol(n-C18 3) [cytosol] + 0.00015136 Digalactosyl-diacylglycerol(n-C18 3) [cytosol] + 0.00062563 Digalactosyl-diacylglycerol(n-C18 4) [cytosol] + 0.024092 DGTP C10H12N5O13P3 [cytosol] + 0.00022376 Delta-Tocopherol [cytosol] + 0.026402 DTTP C10H13N2O14P3 [cytosol] + 0.025228 Peptidoglycan [periplasm] + 0.0025182 Echinenone [cytosol] + 0.0002233 FAD [cytosol] + 0.006816 Fe2+ [cytosol] + 0.006816 Iron (Fe3+) [cytosol] + 0.0016142 Gamma-Carotene [cytosol] + 0.25602 L-Glutamine [cytosol] + 0.27871 L-Glutamate [cytosol] + 0.33982 Glycine [cytosol] + 0.000223 Reduced glutathione [cytosol] + 1.4478e-05 Gamma-Tocopherol [cytosol] + 0.13259 GTP C10H12N5O14P3 [cytosol] + 33.7899 H2O [cytosol] + 0.000223 Heme A C49H55FeN4O6 [cytosol] + 0.000223 Heme O C49H56FeN4O5 [cytosol] + 0.085649 L-Histidine [cytosol] + 0.28889 L-Isoleucine [cytosol] + 0.1692 Potassium [cytosol] + 0.52501 L-Leucine [cytosol] + 0.025228 Lipid A Disaccharide [cytosol] + 0.1926 L-Lysine [cytosol] + 3.1267e-05 Malonyl CoA C24H33N7O19P3S [cytosol] + 0.090279 L-Methionine [cytosol] + 0.0075733 Magnesium [cytosol] + 0.030329 1,2-Diacyl-3-beta-D-galactosyl-sn-glycerol (n-C16) [cytosol] + 0.0017653 1,2-Diacyl-3-beta-D-galactosyl-sn-glycerol (n-C16 1) [cytosol] + 7.8137e-05 1,2-Diacyl-3-beta-D-galactosyl-sn-glycerol (n-C18 0) [cytosol] + 0.00072349 1,2-Diacyl-3-beta-D-galactosyl-sn-glycerol (n-C18 1) [cytosol] + 0.00072349 1,2-Diacyl-3-beta-D-galactosyl-sn-glycerol (n-C18 1) [cytosol] + 0.0096572 1,2-Diacyl-3-beta-D-galactosyl-sn-glycerol (n-C18 2) [cytosol] + 0.014397 1,2-Diacyl-3-beta-D-galactosyl-sn-glycerol (n-C18 3) [cytosol] + 7.2349e-05 1,2-Diacyl-3-beta-D-galactosyl-sn-glycerol (n-C18 3) [cytosol] + 0.00043409 1,2-Diacyl-3-beta-D-galactosyl-sn-glycerol (n-C18 4) [cytosol] + 0.0002233 5,10-Methylenetetrahydrofolate [cytosol] + 0.003029 Manganese [cytosol] + 0.0030293 Molybdate [cytosol] + 0.003787 Sodium [cytosol] + 0.0017867 NAD+ [cytosol] + 4.4667e-05 NADH [cytosol] + 0.00011167 NADP+ [cytosol] + 0.000335 NADPH [cytosol] + 0.01136 Ammonium [cytosol] + 0.0079965 Phosphatidylglycerol (dihexadecanoyl, n-C16:0) [cytosol] + 0.00013632 Phosphatidylglycerol (dihexadec-9-enoyl, n-C16:1) [cytosol] + 0.00027416 Phosphatidylglycerol (dioctadecanoyl, n-C18:0) [cytosol] + 0.00051025 Phosphatidylglycerol (dioctadec-9-enoyl, n-C18 1) [cytosol] + 0.00051025 Phosphatidylglycerol (dioctadec-11-enoyl, n-C18:1) [cytosol] + 0.0051823 Phosphatidylglycerol (dioctadec-9-12-dienoyl, n-C18 2) [cytosol] + 1e-06 Phosphatidylglycerol (dioctadec-6-9-12-trienoyl, n-C18 3) [cytosol] + 0.0012947 Phosphatidylglycerol (dioctadec-9-12-15-trienoyl, n-C18 3) [cytosol] + 1e-06 Phosphatidylglycerol (dioctadec-6-9-12-15-tetraenoyl, n-C18 4) [cytosol] + 0.18473 L-Phenylalanine [cytosol] + 0.00022333 Protoheme C34H30FeN4O4 [cytosol] + 0.0016444 Phylloquinone [cytosol] + 0.23611 L-Proline [cytosol] + 0.03327 Putrescine [cytosol] + 0.00022333 Riboflavin C17H20N4O6 [cytosol] + 0.26713 L-Serine [cytosol] + 0.003787 Sulfate [cytosol] + 0.0067443 Spermidine [cytosol] + 0.023887 Sulfoquinovosyldiacylglycerol (n-C16 0) [cytosol] + 0.0027596 Sulfoquinovosyldiacylglycerol (n-C16 1) [cytosol] + 0.00052434 Sulfoquinovosyldiacylglycerol (n-C18 0) [cytosol] + 0.0030684 Sulfoquinovosyldiacylglycerol (n-C18 1) [cytosol] + 0.0030684 Sulfoquinovosyldiacylglycerol (n-C18 1) [cytosol] + 0.0081564 Sulfoquinovosyldiacylglycerol (n-C18 2) [cytosol] + 0.00025246 Sulfoquinovosyldiacylglycerol (n-C18 3) [cytosol] + 0.00034956 Sulfoquinovosyldiacylglycerol (n-C18 3) [cytosol] + 1e-06 Sulfoquinovosyldiacylglycerol (n-C18 4) [cytosol] + 9.8267e-05 Succinyl-CoA [cytosol] + 0.00022333 5,6,7,8-Tetrahydrofolate [cytosol] + 0.25278 L-Threonine [cytosol] + 0.071297 L-Tryptophan [cytosol] + 0.13426 L-Tyrosine [cytosol] + 5.353e-05 Undecaprenyl diphosphate [cytosol] + 0.13735 UTP C9H11N2O15P3 [cytosol] + 0.31019 L-Valine [cytosol] + 0.0029056 Zeaxanthin [cytosol] + 0.003008 Zinc [cytosol] -> 38.39 ADP C10H12N5O10P2 [cytosol] + 38.39 H+ [cytosol] + 38.3862 Phosphate [cytosol] + 0.63107 Diphosphate [cytosol] | several | - | - | -
Heterotrophic Biomass Growth | 0.000223 10-Formyltetrahydrofolate [cytosol] + 0.000223 5-Methyltetrahydrofolate [cytosol] + 0.000279 Acetyl-CoA [cytosol] + 0.000223 Adenosylcobalamin [cytosol] + 0.39075 L-Alanine [cytosol] + 0.000223 S-Adenosyl-L-methionine [cytosol] + 0.23195 L-Arginine [cytosol] + 0.18658 L-Asparagine [cytosol] + 0.23149 L-Aspartate [cytosol] + 39.3462 ATP C10H12N5O13P3 [cytosol] + 0.00026324 Alpha-Tocopherol [cytosol] + 1.4478e-05 Beta-Tocopherol [cytosol] + 0.004512 Calcium [cytosol] + 0.0034222 Beta-Carotene [cytosol] + 0.021191 Chlorophyll a [cytosol] + 0.000223 Chorismate [cytosol] + 0.0001675 CoA [cytosol] + 0.0030293 Co2+ [cytosol] + 0.1241 CTP C9H12N3O14P3 [cytosol] + 0.003008 Copper [cytosol] + 0.045834 L-Cysteine [cytosol] + 0.026311 DATP C10H12N5O12P3 [cytosol] + 0.024022 DCTP C9H12N3O13P3 [cytosol] + 0.020767 Digalactosyl-diacylglycerol(n-C16) [cytosol] + 0.0015338 Digalactosyl-diacylglycerol(n-C16 1) [cytosol] + 0.0003552 Digalactosyl-diacylglycerol(n-C18 0) [cytosol] + 0.00046418 Digalactosyl-diacylglycerol(n-C18 1) [cytosol] + 0.00046418 Digalactosyl-diacylglycerol(n-C18 1) [cytosol] + 0.0053017 Digalactosyl-diacylglycerol(n-C18 2) [cytosol] + 0.011532 Digalactosyl-diacylglycerol(n-C18 3) [cytosol] + 0.00015136 Digalactosyl-diacylglycerol(n-C18 3) [cytosol] + 0.00062563 Digalactosyl-diacylglycerol(n-C18 4) [cytosol] + 0.024092 DGTP C10H12N5O13P3 [cytosol] + 0.00022376 Delta-Tocopherol [cytosol] + 0.026402 DTTP C10H13N2O14P3 [cytosol] + 0.025228 Peptidoglycan [periplasm] + 0.0025182 Echinenone [cytosol] + 0.0002233 FAD [cytosol] + 0.006816 Fe2+ [cytosol] + 0.006816 Iron (Fe3+) [cytosol] + 0.0016142 Gamma-Carotene [cytosol] + 0.25602 L-Glutamine [cytosol] + 0.27871 L-Glutamate [cytosol] + 0.33982 Glycine [cytosol] + 0.000223 Reduced glutathione [cytosol] + 1.4478e-05 Gamma-Tocopherol [cytosol] + 0.13259 GTP C10H12N5O14P3 [cytosol] + 34.6099 H2O [cytosol] + 0.000223 Heme A C49H55FeN4O6 [cytosol] + 0.000223 Heme O C49H56FeN4O5 [cytosol] + 0.085649 L-Histidine [cytosol] + 0.28889 L-Isoleucine [cytosol] + 0.1692 Potassium [cytosol] + 0.52501 L-Leucine [cytosol] + 0.025228 Lipid A Disaccharide [cytosol] + 0.1926 L-Lysine [cytosol] + 3.1267e-05 Malonyl CoA C24H33N7O19P3S [cytosol] + 0.090279 L-Methionine [cytosol] + 0.0075733 Magnesium [cytosol] + 0.030329 1,2-Diacyl-3-beta-D-galactosyl-sn-glycerol (n-C16) [cytosol] + 0.0017653 1,2-Diacyl-3-beta-D-galactosyl-sn-glycerol (n-C16 1) [cytosol] + 7.8137e-05 1,2-Diacyl-3-beta-D-galactosyl-sn-glycerol (n-C18 0) [cytosol] + 0.00072349 1,2-Diacyl-3-beta-D-galactosyl-sn-glycerol (n-C18 1) [cytosol] + 0.00072349 1,2-Diacyl-3-beta-D-galactosyl-sn-glycerol (n-C18 1) [cytosol] + 0.0096572 1,2-Diacyl-3-beta-D-galactosyl-sn-glycerol (n-C18 2) [cytosol] + 0.014397 1,2-Diacyl-3-beta-D-galactosyl-sn-glycerol (n-C18 3) [cytosol] + 7.2349e-05 1,2-Diacyl-3-beta-D-galactosyl-sn-glycerol (n-C18 3) [cytosol] + 0.00043409 1,2-Diacyl-3-beta-D-galactosyl-sn-glycerol (n-C18 4) [cytosol] + 0.0002233 5,10-Methylenetetrahydrofolate [cytosol] + 0.003029 Manganese [cytosol] + 0.0030293 Molybdate [cytosol] + 0.003787 Sodium [cytosol] + 0.0017867 NAD+ [cytosol] + 4.4667e-05 NADH [cytosol] + 0.00011167 NADP+ [cytosol] + 0.000335 NADPH [cytosol] + 0.01136 Ammonium [cytosol] + 0.0079965 Phosphatidylglycerol (dihexadecanoyl, n-C16:0) [cytosol] + 0.00013632 Phosphatidylglycerol (dihexadec-9-enoyl, n-C16:1) [cytosol] + 0.00027416 Phosphatidylglycerol (dioctadecanoyl, n-C18:0) [cytosol] + 0.00051025 Phosphatidylglycerol (dioctadec-9-enoyl, n-C18 1) [cytosol] + 0.00051025 Phosphatidylglycerol (dioctadec-11-enoyl, n-C18:1) [cytosol] + 0.0051823 Phosphatidylglycerol (dioctadec-9-12-dienoyl, n-C18 2) [cytosol] + 1e-06 Phosphatidylglycerol (dioctadec-6-9-12-trienoyl, n-C18 3) [cytosol] + 0.0012947 Phosphatidylglycerol (dioctadec-9-12-15-trienoyl, n-C18 3) [cytosol] + 1e-06 Phosphatidylglycerol (dioctadec-6-9-12-15-tetraenoyl, n-C18 4) [cytosol] + 0.18473 L-Phenylalanine [cytosol] + 0.00022333 Protoheme C34H30FeN4O4 [cytosol] + 0.0016444 Phylloquinone [cytosol] + 0.23611 L-Proline [cytosol] + 0.03327 Putrescine [cytosol] + 0.00022333 Riboflavin C17H20N4O6 [cytosol] + 0.26713 L-Serine [cytosol] + 0.003787 Sulfate [cytosol] + 0.0067443 Spermidine [cytosol] + 0.023887 Sulfoquinovosyldiacylglycerol (n-C16 0) [cytosol] + 0.0027596 Sulfoquinovosyldiacylglycerol (n-C16 1) [cytosol] + 0.00052434 Sulfoquinovosyldiacylglycerol (n-C18 0) [cytosol] + 0.0030684 Sulfoquinovosyldiacylglycerol (n-C18 1) [cytosol] + 0.0030684 Sulfoquinovosyldiacylglycerol (n-C18 1) [cytosol] + 0.0081564 Sulfoquinovosyldiacylglycerol (n-C18 2) [cytosol] + 0.00025246 Sulfoquinovosyldiacylglycerol (n-C18 3) [cytosol] + 0.00034956 Sulfoquinovosyldiacylglycerol (n-C18 3) [cytosol] + 1e-06 Sulfoquinovosyldiacylglycerol (n-C18 4) [cytosol] + 9.8267e-05 Succinyl-CoA [cytosol] + 0.00022333 5,6,7,8-Tetrahydrofolate [cytosol] + 0.25278 L-Threonine [cytosol] + 0.071297 L-Tryptophan [cytosol] + 0.13426 L-Tyrosine [cytosol] + 5.353e-05 Undecaprenyl diphosphate [cytosol] + 0.13735 UTP C9H11N2O15P3 [cytosol] + 0.31019 L-Valine [cytosol] + 0.0029056 Zeaxanthin [cytosol] + 0.003008 Zinc [cytosol] -> 39.21 ADP C10H12N5O10P2 [cytosol] + 39.21 H+ [cytosol] + 39.2062 Phosphate [cytosol] + 0.63107 Diphosphate [cytosol] | several | - | - | -